Polyethylene Glycol 6000
Homo sapiens, Comparative Toxicogenomics Database, MeSH C000595215

Interactions in context:
- Polyethylene Glycol 6000 inhibits the reaction [tetrachlorobenzoquinone results in increased secretion of IL1B protein] (PMID 30378427)
